MetaCyc pathway class: Anthocyanin Biosynthesis

ModelSEED biochemistry holds 114 reactions in this class.

Broader classes: Flavonoid Biosynthesis; Phenylpropanoid Derivative Biosynthesis; Secondary Metabolite Biosynthesis

Pathways whose reactions all fall in this class (28):
- acylated cyanidin galactoside biosynthesis (6 reactions)
- anthocyanidin 3-malylglucoside biosynthesis (acyl-glucose dependent) (3 reactions)
- anthocyanidin acylglucoside and acylsambubioside biosynthesis (10 reactions)
- anthocyanidin modification (Arabidopsis) (10 reactions)
- anthocyanidin sambubioside biosynthesis (5 reactions)
- anthocyanidin sophoroside metabolism (6 reactions)
- anthocyanin biosynthesis (4 reactions)
- anthocyanin biosynthesis (delphinidin 3-O-glucoside) (3 reactions)
- anthocyanin biosynthesis (pelargonidin 3-O-glucoside) (5 reactions)
- apigeninidin 5-O-glucoside biosynthesis (3 reactions)
- cyanidin 3,7-diglucoside polyacylation biosynthesis (3 reactions)
- cyanidin diglucoside biosynthesis (acyl-glucose dependent) (8 reactions)
- cyanidin dimalonylglucoside biosynthesis (2 reactions)
- delphinidin diglucoside biosynthesis (acyl-glucose dependent) (3 reactions)
- gentiodelphin biosynthesis (9 reactions)
- luteolinidin 5-O-glucoside biosynthesis (3 reactions)
- pelargonidin conjugates biosynthesis (8 reactions)
- pelargonidin diglucoside biosynthesis (acyl-glucose dependent) (3 reactions)
- rose anthocyanin biosynthesis I (via cyanidin 5-O-β-D-glucoside) (4 reactions)
- rose anthocyanin biosynthesis II (via cyanidin 3-O-β-D-glucoside) (4 reactions)
- salvianin biosynthesis (8 reactions)
- shisonin biosynthesis (7 reactions)
- superpathway of anthocyanin biosynthesis (from cyanidin and cyanidin 3-O-glucoside) (15 reactions)
- superpathway of anthocyanin biosynthesis (from delphinidin 3-O-glucoside) (16 reactions)
- superpathway of anthocyanin biosynthesis (from pelargonidin 3-O-glucoside) (15 reactions)
- ternatin C3 biosynthesis (1 reactions)
- ternatin C5 biosynthesis (5 reactions)
- violdelphin biosynthesis (5 reactions)